Outline of endogenous glucose production pathways
Glycogen Storage Disease Type Ia in Canines: A Model for Human Metabolic and Genetic Liver Disease. Andrew Specht, et al. J Biomed Biotechnol. 2011;2011:646257. PMC3027000, Figure 2

Outline of endogenous glucose production pathways. EC = extracellular, IC = intracellular. (a) Normal pathway and function of G6Pase. (b) Alterations seen with deficiency of G6Pase (GSDIa) include lack of dephosphorylation of G6P and shunting of excess G6P to produce glycogen and lactate.
